Pathway: phosphatidylethanolamine biosynthesis
Organism: Xylella fastidiosa (strain M12)

Class: Phospholipid metabolism

Sub-pathway: phosphatidylethanolamine from CDP-diacylglycerol
Step 2 of 2: Phosphatidylserine decarboxylase proenzyme, gene psd (Xfasm12_0718), UniProt B0U6J7, EC 4.1.1.65
  a 1,2-diacyl-sn-glycero-3-phospho-L-serine + H(+) = a 1,2-diacyl-sn-glycero-3-phosphoethanolamine + CO2 [RHEA:20828]
  Cofactors: pyruvate
  Location: Cell membrane; Peripheral membrane protein
  Evidence for the pathway: by sequence model
